Organism: Desulfovibrio magneticus RS-1
Source: RegPrecise 3
Regulator type: Transcription factor
Size: 5 genes in 2 operons
Method: comparative genomics reconstruction; positions are relative to the first gene's start codon

Regulated operons:
Operon DMR_16160-DMR_16150
  Site: TGTAAAAAAAGCTGACA at -528 (score 5.3)
  DMR_16160: TSUP family protein
  DMR_16150: hypothetical membrane protein
Operon DMR_16200-DMR_16190-DMR_16180
  Site: TGTCAAATAAGCTGACA at -203 (score 5.3)
  DMR_16200: Methyl-accepting chemotaxis protein
  DMR_16190: Two-component sensor histidine kinase
  DMR_16180: NtrC family two-component response regulator

Regulon: DVU0110 regulon
Regulator family: Fis
Regulator locus tag: DMR_16180
Regulog: DVU0110 - Desulfovibrionales
